cytochrome P450 family 3 subfamily A43
KEGG ortholog K17692
Symbol: CYP3A43
EC: 1.14.14.1

Pathways:
Chemical carcinogenesis - DNA adducts (map05204)

Functional classification:
KEGG Orthology (KO) > Brite Hierarchies > Protein families: metabolism > Cytochrome P450
Enzymes > 1. Oxidoreductases > 1.14  Acting on paired donors, with incorporation or reduction of molecular oxygen > 1.14.14  With reduced flavin or flavoprotein as one donor, and incorporation of one atom of oxygen into the other donor > 1.14.14.1  unspecific monooxygenase
Cytochrome P450 > Cytochrome P450, animal type > CYP3 family

Genes in model organisms:
Homo sapiens (human): CYP3A43

References:
Domanski TL et al. cDNA cloning and initial characterization of CYP3A43, a novel human cytochrome P450. Mol Pharmacol 59:386-92 (2001) doi:10.1124/mol.59.2.386
McArthur AG et al. Phylogenetic analysis of the cytochrome P450 3 (CYP3) gene family. J Mol Evol 57:200-11 (2003) doi:10.1007/s00239-003-2466-x
